SynGO synapse annotation of Mdga1
Organism: Rattus norvegicus
Type: Gene Ontology causal activity model
Rationale: Figure 1: confocal imaging showed MDGA1 co-localizes with PSD95 (DLG4) and Gephyrin (GPHN) in cultured rat hippocampal neurons at DIV7/14/21. Related supplementary figures show validation of the antibody. "Overall, among synapses that contained MDGA1, the area overlap between PSD-95 and MDGA1, or between gephyrin and MDGA1 was around 15-30% (Figure 1H and K), pointing to a minor occupancy of both excitatory and inhibitory synapses by MDGA1." Figure 2: STORM imaging showed MDGA1 (the endogenous protein was replaced by recombinant tagged counterparts) co-localizes with Homer1c in cultured rat hippocampal neurons at DIV10 and DIV14. Related supplementary figures show validation of shRNA and rescue MDGA constructs in neuronal cultures. Authors note that "AP-MDGA1 and AP-MDGA2 displayed a fairly uniform distribution at DIV 10 and 14, filling the whole dendritic shaft without specific accumulation at synapses, similarly to the negative control GFP-GPI (Figure 2A and C)". MDGAs are GPI-anchored membrane molecules, hence "anchored component of ... membrane" term was selected.. Experimental description: result section; "We then examined the sub-cellular surface distribution of endogenous MDGA1 in dissociated rat hippocampal cultures at different developmental stages (DIV 7, 14, 21), by performing live staining of neurons with MDGA1 antiserum before fixation and counter immuno-labelling of either MAP-2 as a dendritic marker, excitatory pre- and post-synaptic proteins VGLUT1 and PSD-95, or inhibitory pre- and post-synaptic markers VGAT and gephyrin, respectively (Figure 1F, I)." antibody: MDGA1 (rabbit polyclonal), Synaptic Systems#421,002 RRID:AB_2800520 for STORM, the endogenous MDGA1 was replaced by a tagged protein "AP-MDGA1" "DNA constructs Rat V5-MDGA1, V5-MDGA2, HA-MDGA1, HA-MDGA2, shMDGA1, shMORB (shCTRL), sh-RNA resistant HA-MDGA1 (rescue) constructs as described previously (Elegheert et al., 2017; Pettem et al., 2013) were kind gifts from A.M. Craig (University of British Columbia, Vancouver, OR). Mouse AP-tagged NLGN1, biotin ligase (BirAER), shMDGA2, and mApple-V5-MDGA2 rescue plasmids (Loh et al., 2016) were gifts from A. Ting (Stanford University, CA). AP-MDGA1 and AP-MDGA2 were generated by replacing the V5 tag of the V5-MDGA1 and V5-MDGA2 constructs, respectively, by the 15 amino acids AP tag (5'-GGCCTGAACGATATCTTCGAGGCCCAGAAGATCGAGTGGCACGAG-3') using the HD-In-Fusion kit (Takara). The linker 5'-GGAGGATCAGGAGGATCA-3' was added after the AP tag. AP-MDGA1 and AP-MDGA2 rescue constructs were generated by inserting the mutations responsible for the resistance to the respective shRNAs obtained from HA-MDGA1 and mApple-V5-MDGA2 rescue constructs, respectively, using the HD-In-Fusion kit. HA-MDGA2 rescue was created by replacing the AP tag from the AP-MGDA2 rescue construct by the HA tag using the HD-In-Fusion kit."

Annotated activities:
1. activity of Mdga1 [RNAi, cell-based assay, confocal microscopy, knockout, super-resolution microscopy: PMID 35532105]
   occurs in: postsynaptic density membrane (part of glutamatergic synapse (part of hippocampal formation)) [PMID 35532105]

2. activity of Mdga1 [RNAi, cell-based assay, confocal microscopy, knockout, super-resolution microscopy: PMID 35532105]
   occurs in: postsynaptic density membrane (part of GABA-ergic synapse (part of hippocampal formation)) [PMID 35532105]

Gene products: Mdga1